# cotT

Organism: Bacillus subtilis 168
Source: DBTBS 4.1

Genes
Genes Synonyms Direction Genome position Function COG ID
cotT
- 1280626..1280949

 

Operon evidence: Genome analysis
Reference: Aronson AI, et al. (1989)

Promoters

Binding factor Regulation Location Absolute position Binding seq.(cis-element) Experimental evidence
SigK Promoter -46:+10 1280894..1280949 ATGAATGTACATACACCCAACTTAAGCATCAGGAATATGGTAAAAGGAATAAAAAA Bourne N, et al. (1991): PE
Aronson AI, et al. (1989): S1 NB
Eichenberger P, et al. (2004): HM AR
SpoIIID Positive ND ND ND Eichenberger P, et al. (2004): GS AR

Terminator

Terminator sequence Absolute position Position from stop codon Free energy [kcal/mol] Downstream of
CAAAATGGGGGCAGTCCAGCTCCCCATTTTTTTGTTTTAAA
     >>>>>>>      <<<<<<<<
1280589..1280609
17..37
-12.8
cotT
